GIT2 (G protein-coupled receptor kinase interacting ArfGAP 2)
Signalling relations curated in SPIKE. Organism: Homo sapiens.

- Upstream: PXN activates (+) GIT2. Extracted automatically from Kegg XML filespath:hsa04510
- Interacts with: ARHGEF7 (IP) [PMID 16628223]; PAK2 (Y2H) [PMID 17145710, 17353931]; PAK1 (IP) [PMID 16628223]; TBC1D5 (IP) [PMID 16713569]; GIT1 (IP) [PMID 16628223]; GRK2 (IP) [PMID 16189514]; PXN (IP) [PMID 16628223]; KPNA6 (IP) [PMID 16713569]